EC 3.6.1.17, bis(5'-nucleosyl)-tetraphosphatase (asymmetrical) (SABIO-RK enzyme)
Other names: P1,P4-bis(5'-nucleosyl)-tetraphosphate nucleotidohydrolase; bis(5'-guanosyl)-tetraphosphatase; bis(5'-adenosyl)-tetraphosphatase; diguanosinetetraphosphatase (asymmetrical); dinucleosidetetraphosphatase (asymmetrical); diadenosine P1,P4-tetraphosphatase; dinucleoside tetraphosphatase; 1-P,4-P-bis(5'-nucleosyl)-tetraphosphate nucleotidohydrolase
Class: Hydrolases > Acting on acid anhydrides > In phosphorous-containing anhydrides

Reactions measured:
- H2O + P1,P4-Bis(5'-adenosyl) tetraphosphate <-> ATP + AMP
- H2O + P1,P4-Bis(5'-guanosyl) tetraphosphate <-> GTP + GMP
- H2O + P1,P4-Bis(5'-xanthosyl) tetraphosphate <-> XMP + XTP
- H2O + P1,P4-Bis(5'-uridyl) tetraphosphate <-> UTP + UMP